Curated chemical-gene interactions, Comparative Toxicogenomics Database
Organism: Homo sapiens

Interactions in context:
- the compound inhibits the reaction [HNMT protein results in increased methylation of Histamine] (PMID 7943261)

Compound: SK&F 91488 (MeSH C024535)
